oxalate:oxygen oxidoreductase
KEGG reaction R00273

Equation:
Oxalate + Oxygen <=> Hydrogen peroxide + 2 CO2

Compounds:
* Oxygen (C00007, O2)
* CO2 (C00011, CO2)
* Hydrogen peroxide (C00027, H2O2)
* Oxalate (C00209, C2H2O4)

Substrate-product pairs:
* Oxygen / Hydrogen peroxide (RC02755)
* CO2 / Oxalate (RC02802)

Pathways:
* Glyoxylate and dicarboxylate metabolism (map00630)

Enzymes:
* oxalate oxidase (EC 1.2.3.4)

Orthologs:
* oxalate oxidase (K28780)

Cross-references:
* RHEA: 21883
